iCstr1054FB23 (BioModels MODEL2304270001): One carbon pool by folate
Organism: Corynebacterium striatum
16 reactions and 13 genes.

1. Aminomethyltransferase, EC 2.1.2.10
   5-Formyltetrahydrofolate + H+ → H2O + 5,10-Methenyltetrahydrofolate  (default)
   Genes: I6I11_04885
   Rhea 34767, 34768; KEGG R02300; MetaNetX MNXR99614

2. Methenyltetrahydrofolate cyclohydrolase, EC 1.5.1.15, 3.5.4.9
   H2O + 5,10-Methenyltetrahydrofolate ⇌ 10-Formyltetrahydrofolate + H+  (default)
   Genes: I6I11_12050 or I6I11_02460
   Rhea 23700, 23701; KEGG R01655; MetaNetX MNXR101748

3. Phosphoribosylaminoimidazolecarboxamide formyltransferase, EC 2.1.2.3
   10-Formyltetrahydrofolate + 5-Amino-1-(5-Phospho-D-ribosyl)imidazole-4-carboxamide ⇌ 5-Formamido-1-(5-phospho-D-ribosyl)imidazole-4-carboxamide + 5,6,7,8-Tetrahydrofolate  (default)
   Genes: I6I11_13650
   Rhea 22192, 22193; KEGG R04560; MetaNetX MNXR95639

4. Dihydrofolate reductase, EC 1.5.1.3
   7,8-Dihydrofolate + H+ + NADPH ⇌ NADP+ + 5,6,7,8-Tetrahydrofolate  (default)
   Rhea 15009, 15010; KEGG R00939; MetaNetX MNXR97401

5. Formate-tetrahydrofolate ligase, EC 6.3.4.3
   ATP + Formate + 5,6,7,8-Tetrahydrofolate → 10-Formyltetrahydrofolate + ADP + Phosphate  (default)
   Genes: I6I11_02460
   Rhea 20221, 20222; KEGG R00943; MetaNetX MNXR99672

6. Phosphoribosylglycinamide formyltransferase, EC 2.1.2.2
   10-Formyltetrahydrofolate + N1-(5-Phospho-D-ribosyl)glycinamide ⇌ N2-Formyl-N1-(5-phospho-D-ribosyl)glycinamide + H+ + 5,6,7,8-Tetrahydrofolate  (default)
   Genes: I6I11_07240 or I6I11_13645
   Rhea 15053, 15054; KEGG R04325; MetaNetX MNXR99623

7. Glycine cleavage complex, EC 2.1.2.10
   S Aminomethyldihydrolipoylprotein CH6NS2X + 5,6,7,8-Tetrahydrofolate → Dihydrolipolprotein H2S2X + 5,10-Methylenetetrahydrofolate + Ammonium  (default)
   Genes: I6I11_04885 or (I6I11_04885 and I6I11_04890)
   KEGG R04125; MetaNetX MNXR100068

8. Glycine hydroxymethyltransferase, reversible, EC 2.1.2.1
   L-Serine + 5,6,7,8-Tetrahydrofolate ⇌ Glycine + H2O + 5,10-Methylenetetrahydrofolate  (default)
   Genes: I6I11_00665
   Rhea 15481, 15482; KEGG R00945; MetaNetX MNXR100142

9. Methylenetetrahydrofolate dehydrogenase (NADP), EC 1.5.1.5
   5,10-Methylenetetrahydrofolate + NADP+ ⇌ 5,10-Methenyltetrahydrofolate + NADPH  (default)
   Genes: I6I11_12050
   Rhea 22812, 22813; KEGG R01220; MetaNetX MNXR101749

10. 5,10-methylenetetrahydrofolate reductase (NADH), EC 1.5.1.20
   H+ + 5,10-Methylenetetrahydrofolate + NADH → 5-Methyltetrahydrofolate + NAD+  (default)
   Genes: I6I11_09290
   Rhea 19821, 19822; KEGG R07168; MetaNetX MNXR101751

11. Methionine synthase, EC 2.1.1.13
   5-Methyltetrahydrofolate + L-Homocysteine → L-Methionine + 5,6,7,8-Tetrahydrofolate  (default)
   Genes: I6I11_09295
   Rhea 11172, 11173; KEGG R00946; MetaNetX MNXR101481

12. 5 10 methylenetetrahydrofolatereductase  NADPH, EC 1.5.1.20
   H+ + 5,10-Methylenetetrahydrofolate + NADPH → 5-Methyltetrahydrofolate + NADP+  (default)
   Genes: I6I11_09290
   Rhea 19817, 19818; KEGG R01224; MetaNetX MNXR101752

13. Thymidylate synthase, EC 2.1.1.45
   DUMP + 5,10-Methylenetetrahydrofolate → 7,8-Dihydrofolate + DTMP  (default)
   Genes: I6I11_13495
   Rhea 12104, 12105; KEGG R02101; MetaNetX MNXR104889

14. Thymidylate synthase (FAD dependent), EC 2.1.1.148
   DUMP + H+ + 5,10-Methylenetetrahydrofolate + NADPH → DTMP + NADP+ + 5,6,7,8-Tetrahydrofolate  (default)
   Genes: I6I11_03940
   Rhea 29043, 29044; KEGG R06613; MetaNetX MNXR104890

15. 5 formethyltetrahydrofolate cyclo ligase, EC 6.3.3.2
   5-Formyltetrahydrofolate + ATP → ADP + 5,10-Methenyltetrahydrofolate + Phosphate  (default)
   Genes: I6I11_13805
   Rhea 10488, 10489; KEGG R02301; MetaNetX MNXR99668

16. 5,6,7,8-Tetrahydrofolate:NAD+ oxidoreductase, EC 1.5.1.3
   Folate + 2 H+ + 2 NADH → 2 NAD+ + 5,6,7,8-Tetrahydrofolate  (default)
   KEGG R00937; MetaNetX MNXR104809